Caption: Pathway from metabolic activation to mutagenesis. P450, cytochrome P450; NR, nitroreductase; NAT, N-acetyltransferase; SULT, sulfotransferase, GST glutathione S-transferase
Paper: Development and progress for three decades in umu test systems. Yoshimitsu Oda. Genes Environ. 2016;38:24. PMC5131509, F2
Pathway figure: Pathway from metabolic activation to mutagenesis
